pathway: Streptomycin biosynthesis

ModelSEED model template for core metabolism, version 6. Each reaction is followed by the functional roles that bring it into a model.

ATP + D-Glucose <=> ADP + H+ + D-glucose-6-phosphate (rxn00216; conditional)
  requires: Glucokinase (EC 2.7.1.2) OR Hexokinase (EC 2.7.1.1)